Data on one enzyme class from the literature (BRENDA) (part 4 of 5)
Reaction: acetyl-CoA + choline = CoA + O-acetylcholine

Source tissue (continued):
- hippocampus (ChAt activity in untreated and in pilocarpine-treated hippocampi, overview); Rattus norvegicus [de Sales Santos 2010]
- hippocampus (cholinergic neuron-specific ChAT in the CA1 region of hippocampus); Mus musculus [Wang 2009]
- hippocampus (exposure to enriched environment improves spatial learning performances and enhances cell density but not choline acetyltransferase activity in the hippocampus of ventral subicular-lesioned rats); Rattus norvegicus [Dhanushkodi 2007]
- hippocampus (in both young adult and middle-aged animals, oestradiol treatment initiates immediately after ovariectomy significantly increased ChAT levels in the hippocampus but not in the prefrontal cortex compared to cholesterol control treatment. When oestradiol treatment is initiated 5 months after ovariectomy, it fails to significantly increase ChAT levels in the hippocampus, but does so in the prefrontal cortex); Rattus norvegicus [Bohacek 2008]
- hippocampus (increased ChAT activity in some brain regions, notably the hippocampus, of patients diagnosed with mild cognitive impairment); Homo sapiens [Contestabile 2008]
- hypothalamus (afferent varicose fibers are immunopositive for ChAT in the ventral telencephalon, the preoptic area, the hypothalamus and the posterior tuberculum); Cyprinus carpio [Casini 2018]
- ileum; Cavia porcellus [Chiocchetti 2003]
- leaf; Eucommia ulmoides [Kim 2007]
- liver (15% of activity membrane associated); Rattus norvegicus [Gabrielle 2003]
- lung; Homo sapiens [Profita 2009]
- lymphocyte; Mus musculus [Fujii 2009]
- motor spinal root; Cavia porcellus, Homo sapiens, Rattus norvegicus, Bos taurus, Oryctolagus cuniculus, Columba livia, Musa domestica [Haubrich 1976]
- myenteric plexus (strong pChAT signal in intrinsic primary afferent neurons, low immunoreactivity for cChAT); Cavia porcellus [Chiocchetti 2003]
- neocortex; Mus musculus, Homo sapiens [Sigle 2003]
- nerve trunk (preganglionic); Cavia porcellus, Homo sapiens, Rattus norvegicus, Bos taurus, Oryctolagus cuniculus, Columba livia, Musa domestica [Haubrich 1976]
- neuroblastoma cell; Homo sapiens [Ray 2009]
- neuron; Rattus norvegicus, Pleurodeles waltl, Mus musculus, Octopus vulgaris, Homo sapiens [Cai 2004, Lopez 2007, Wang 2009, Fujii 2009, Oh 2009, Sakaue 2014, Winick-Ng 2016]
- neuron (Alzheimers disease/galanin+ cells display a significant upregulation in choline acetyltransferase mRNA expression compared to cognitive impairment and Alzheimers disease/galanin- cells. Galanin fiber hyperinnervation of cholinergic nucleus basalis neurons upregulates the expression of ChAT); Homo sapiens [Counts 2008]
- neuron (ChAT+/NOS- neurons account for 48% of myenteric neurons and ChAT-/NOS+ neurons accounted for 43%. ChAT+/NOS+ neurons comprised 4% of the total number of neurons. ChAT-/NOS- neurons comprise 5% of all cells); Homo sapiens [Murphy 2007]
- neuron (Dogiel type II cell, strongest pChAT signal); Cavia porcellus [Chiocchetti 2003]
- neuron (cholinergic); Homo sapiens, Mus musculus [Ray 2009, Fujii 2009]
- neuron (cholinergic neurons); Rattus norvegicus, Cavia porcellus [Lian 2004, Chiocchetti 2003]
- neuron (in addition, to the somatomotor neurons and the intermediolateral column, throughout the spinal cord small ChATir cells are found in the central ventral gray but not in the dorsal gray); Pelophylax perezi [Lopez 2007]
- neuron (pChAT predominantly in peripheral neurons); Rattus norvegicus [Matsuo 2005]
- neuron (sensory neuron); Drosophila melanogaster [Dey 2018]
- neuron (septal cholinergic); Rattus norvegicus [Burgess 2009]
- neuron (transgenic); Mus musculus [Faivre-Bauman 1994]
- neuron (trigeminal neuron, the majority of pChAT-positive neurons has small to medium-sized cell bodies. More than 90% of substance P (SP)-positive trigeminal cells and about 80% of calcitonin gene-related peptide (CGRP)-positive cells exhibited pChAT-immunoreactivity. pChAT-positive cells form a larger population of neurons than SP-positive or CGRP-positive cells, but they are a different population from calbindin-D28k-positive neurons. pChAT-immunoreactivity is present in a subset of neurons positive for neuronal nitric oxide synthase. pChAT plays roles not only in nociception, but also in other sensory functions such as mechanoreception mediating tactile sensation); Rattus norvegicus [Yasuhara 2007]
- NG-108-15 cell; Mus musculus [Tateno 2009]
- NG-108-15 cell (silencing of choline acetyltransferase expression by lentivirus-mediated RNA interference); Mus musculus [Santamaria 2009]
- non-neuronal cell (non-neuronal cholinergic cell); Mus musculus [Fujii 2009]
- occipital lobe (no significant differences of ChAT activity are measured at both 19 and 24 months of age between Ts65Dn mice and normogenic animals); Mus musculus [Contestabile 2008]
- olfactory bulb; Mus musculus [Contestabile 2008]
- olfactory cortex (no significant differences of ChAT activity are measured at both 19 and 24 months of age between Ts65Dn mice and normogenic animals); Mus musculus [Contestabile 2008]
- olfactory lobe (enzyme-containing neuronal cell bodies in only two regions, the cell islands of the optic lobe medulla and the cortical layer of the posterior olfactory lobule. Immunoreactive fibers and probable nerve terminals are found in the plexiform layer of the deep retina, within the stroma of the optic gland, and the neuropils of the optic lobe, peduncle lobe, and olfactory lobe); Octopus vulgaris [D'Este 2008]
- olfactory peduncle (enzyme-containing neuronal cell bodies in only two regions, the cell islands of the optic lobe medulla and the cortical layer of the posterior olfactory lobule. Immunoreactive fibers and probable nerve terminals are found in the plexiform layer of the deep retina, within the stroma of the optic gland, and the neuropils of the optic lobe, peduncle lobe, and olfactory lobe); Octopus vulgaris [D'Este 2008]
- optic lobe (enzyme-containing neuronal cell bodies in only two regions, the cell islands of the optic lobe medulla and the cortical layer of the posterior olfactory lobule. Immunoreactive fibers and probable nerve terminals are found in the plexiform layer of the deep retina, within the stroma of the optic gland, and the neuropils of the optic lobe, peduncle lobe, and olfactory lobe); Octopus vulgaris [D'Este 2008]
- placenta; Homo sapiens, Rattus norvegicus [Chao 1980, Froissart 1981, Roskoski 1975, Hersh L.B.; Peet 1977, Hersh 1978, Schuberth 1966, Potempska 1984, Matsuo 2005, Kim 2005]
- posterior tuberculum (afferent varicose fibers are immunopositive for ChAT in the ventral telencephalon, the preoptic area, the hypothalamus and the posterior tuberculum); Cyprinus carpio [Casini 2018]
- prefrontal cortex (in both young adult and middle-aged animals, oestradiol treatment initiates immediately after ovariectomy significantly increased ChAT levels in the hippocampus but not in the prefrontal cortex compared to cholesterol control treatment. When oestradiol treatment is initiated 5 months after ovariectomy, it fails to significantly increase ChAT levels in the hippocampus, but does so in the prefrontal cortex); Rattus norvegicus [Bohacek 2008]
- preoptic area (afferent varicose fibers are immunopositive for ChAT in the ventral telencephalon, the preoptic area, the hypothalamus and the posterior tuberculum); Cyprinus carpio [Casini 2018]
- pyramidal cell; Mus musculus [Wang 2009]
- retina; Cavia porcellus, Homo sapiens, Rattus norvegicus, Bos taurus, Oryctolagus cuniculus, Columba livia, Musa domestica, Xenopus laevis, Ambystoma mexicanum, Ambystoma tigrinum, Pelophylax perezi, Epidalea calamita, Pleurodeles waltl [Haubrich 1976, Carbini 1993, Morona 2007]
- retina (ChAT protein levels are significantly increased in the dark-reared retina compared to those of the control. Light deprivation increases the expression of ChAT, increasing the apparent density of cholinergic neurons in the developing turtle retina); Trachemys scripta elegans [Lee 2007]
- retina (enzyme-containing neuronal cell bodies in only two regions, the cell islands of the optic lobe medulla and the cortical layer of the posterior olfactory lobule. Immunoreactive fibers and probable nerve terminals are found in the plexiform layer of the deep retina, within the stroma of the optic gland, and the neuropils of the optic lobe, peduncle lobe, and olfactory lobe); Octopus vulgaris [D'Este 2008]
- sensory cell; Octopus vulgaris [Sakaue 2014]
- SK-N-SH cell; Homo sapiens [Ray 2009]
- skin; Rattus norvegicus [Hanada 2013]
- small intestine; Cavia porcellus [Chiocchetti 2003]
- spinal cord (ChAT immunopositive neurons are present in several nuclei of the forebrain, the midbrain, the hindbrain and the spinal cord); Cyprinus carpio [Casini 2018]
- spinal cord (in addition, to the somatomotor neurons and the intermediolateral column, throughout the spinal cord small ChATir cells are found in the central ventral gray but not in the dorsal gray); Pelophylax perezi [Lopez 2007]
- spinal cord (motor neurons); Mus musculus [Tateno 2009]
- spinal cord (only a few ChATir neurons are found outside the somatomotor groups in the ventral gray); Pleurodeles waltl [Lopez 2007]
- spinal ganglion (the ganglion neurons possess pChAT, but never cChAT, mRNA and protein. pChAT has enzyme activity enough to supply physiological concentrations of acetylcholine in the ganglion. pChAT contributes both to acetylcholine neurotransmission in physiologically identified cholinergic cells and to functions yet unknown in non-cholinergic neurons); Rattus norvegicus [Bellier 2007]
- spiral ganglion; Rattus norvegicus [Kitanishi 2013]
- striatum; Rattus norvegicus [Sales 2010]
- synencephalon; Cyprinus carpio [Casini 2018]
- T-lymphocyte; Mus musculus [Cox 2019]
- telencephalon (afferent varicose fibers are immunopositive for ChAT in the ventral telencephalon, the preoptic area, the hypothalamus and the posterior tuberculum); Cyprinus carpio [Casini 2018]
- trigeminal ganglion (pChAT occurs in most CGRP+ SP+ ganglion cells, such sparseness of pChAT+ fibers implies poor transportation of pChAT to axon branchlets); Rattus norvegicus [Yasuhara 2008]
- vagus nerve (dorsal motor nucleus of the vagus nerve, contains a peripheral-type pChAT, a splice variant that lacks exons 6-9 of the common-type ChAT, cChAT); Rattus norvegicus [Saito 2009]
- whole body; Rhizoglyphus echinopus [Errampalli 1991]

Post-translational modification:
- phosphoprotein; Rattus norvegicus [Dobransky 2001]
- phosphoprotein (phosphorylation enables membrane association); Rattus norvegicus [Lian 2004]
- phosphoprotein (rat choline acetyltransferase is phosphorylated in Sf9 cells); Rattus norvegicus [Habert 1992]
- phosphoprotein (regulation of activity by phosphorylation); Rattus norvegicus [Cai 2004]
- phosphoprotein (serine 440 of the recombinant human 69-kDa protein is the phoshorylation site); Homo sapiens [Dobransky 2001]

Variants:
- A513T (mutant associated with congenital myasthenic syndrome, shows enhanced interaction with heat shock proteins HSC/HSP70 and HSP90 and increased sensitivity to heat shock protein inhibition); Homo sapiens [Morey 2017]
- H268L (an active site histidine of the enzyme is believed to act as general acid/base catalyst, a comparison of the deduced amino acid sequence of the enzyme from Drosophila, pig, rat and Caenorhabditis elegans reveales three conserved histidines: His268, His393 and His426); Drosophila melanogaster [Carbini 1993]
- H268N (an active site histidine of the enzyme is believed to act as general acid/base catalyst, a comparison of the deduced amino acid sequence of the enzyme from Drosophila, pig, rat and Caenorhabditis elegans reveales three conserved histidines: His268, His393 and His426); Drosophila melanogaster [Carbini 1993]
- H393L (an active site histidine of the enzyme is believed to act as general acid/base catalyst, a comparison of the deduced amino acid sequence of the enzyme from Drosophila, pig, rat and Caenorhabditis elegans reveales three conserved histidines: His268, His393 and His426); Drosophila melanogaster [Carbini 1993]
- H393N (an active site histidine of the enzyme is believed to act as general acid/base catalyst, a comparison of the deduced amino acid sequence of the enzyme from Drosophila, pig, rat and Caenorhabditis elegans reveales three conserved histidines: His268, His393 and His426); Drosophila melanogaster [Carbini 1993]
- H426L (an active site histidine of the enzyme is believed to act as general acid/base catalyst, a comparison of the deduced amino acid sequence of the enzyme from Drosophila, pig, rat and Caenorhabditis elegans reveales three conserved histidines: His268, His393 and His426); Drosophila melanogaster [Carbini 1993]
- H426N (an active site histidine of the enzyme is believed to act as general acid/base catalyst, a comparison of the deduced amino acid sequence of the enzyme from Drosophila, pig, rat and Caenorhabditis elegans reveales three conserved histidines: His268, His393 and His426); Drosophila melanogaster [Carbini 1993]
- N514R (is described as ChAT-R, the introduction of an Arg at position 514 in rat enzyme is predicted to provide the ionic charge required to interact with, and neutralize, the carboxyl group of carnitine); Rattus norvegicus [Cronin 1998]
- P17A/P19A (mutant shows enhanced interaction with heat shock proteins HSC/HSP70 and HSP90 and increased sensitivity to heat shock protein inhibition); Homo sapiens [Morey 2017]
- R452A (kinetic as well chemical modification studies have implicated the presence of an active site arginine in enzyme, whose function is to stabilize coenzyme binding, conserved arginines are converted to identify these residues); Rattus norvegicus [Wu 1995]
- R453A (kinetic as well chemical modification studies have implicated the presence of an active site arginine in enzyme, whose function is to stabilize coenzyme binding, conserved arginines are converted to identify these residues); Rattus norvegicus [Wu 1995]
- R458A (kinetic as well chemical modification studies have implicated the presence of an active site arginine in enzyme, whose function is to stabilize coenzyme binding, conserved arginines are converted to identify these residues); Rattus norvegicus [Wu 1995]
- R463A (kinetic as well chemical modification studies have implicated the presence of an active site arginine in enzyme, whose function is to stabilize coenzyme binding, conserved arginines are converted to identify these residues); Rattus norvegicus [Wu 1995]
- S102R (mutation in the catalytic domain and in the vicinity of the active site of the enzyme. The change affects protein structure and has a direct impact on the catalytic domain of the protein which abolishes embryo motility almost completely. Mutant fish display reduced embryonic motility from 24 hours post-fertilization onwards. The heart beats at normal rate at 48 hours post-fertilization but decreases over time and ceases around 5 days post-fertilization, resulting in death. The swim bladder fails to inflate. Heterozygotes do not exhibit any mobility or other obvious defects and become healthy adults); Danio rerio [Joshi 2018]
- S440A (the wild-type enzyme is distributed predominantly in cytoplasm (88%), with the remainder (12%) bound to cellular membranes, mutation S440A results in localization of the enzyme entirely in cytoplasm); Homo sapiens [Dobransky 2001]
- V18M (mutant associated with congenital myasthenic syndrome, shows enhanced interaction with heat shock proteins HSC/HSP70 and HSP90 and increased sensitivity to heat shock protein inhibition); Homo sapiens [Morey 2017]
- V459T/D460E/N461T (is described as ChAT-TET); Rattus norvegicus [Cronin 1998]

Subunits:
- dimer or tetramer: 2 * 68000 or 4 * 34000, SDS-PAGE; Catfish [Su 1980]
- x * 37000 + x * 56000, SDS-PAGE, ultracentrifugation in presence of guanidine-HCl; Doryteuthis pealeii [Polsky 1976b]
- x * 54000 + x * 67000, SDS-PAGE; Drosophila melanogaster [Slemmon 1982]
- x * 62000, form 1, x * 67000, form 2, SDS-PAGE; Homo sapiens [Peng 1986]
- x * 62000, peripheral type enzyme, SDS-PAGE; Octopus vulgaris [Sakaue 2014]
- x * 65000, SDS-PAGE; Homo sapiens [Vijayaraghavan 2013]
- x * 68300, SDS-PAGE; Torpedo marmorata [Raeber 1989]
- x * 69000 + x * 34000, SDS-PAGE; Bos taurus [Malthe-Sorensson 1978]
- x * 72000, isozyme CAT-A, x * 76000, isozyme CAT-B, SDS-PAGE; Bos taurus [Cozzari 1983]
- x * 81000, common type enzyme, SDS-PAGE; Octopus vulgaris [Sakaue 2014]
- x * 82000, calculated from sequence; Homo sapiens [Winick-Ng 2016]
- dimer (1 * 54000 + 1 * 13000, major form isolated, may be generated from monomeric form by limited proteolysis, SDS-PAGE); Drosophila melanogaster [Slemmon 1984]
- dimer (2 * 42000, SDS-PAGE); Electrophorus electricus [Tavares 1998]
- dimer (chicken enzyme consists of 2 subunits of identical molecular weight); Gallus gallus [Peng 1981]
- monomer (1 * 65000, SDS-PAGE); Schistocerca gregaria [Lutz 1988]
- monomer (1 * 66000, SDS-PAGE); Homo sapiens, Rattus norvegicus [Roskoski 1975, Ryan 1979]
- monomer (1 * 67000, SDS-PAGE); Drosophila melanogaster [Slemmon 1984]
- monomer (1 * 68000, enzyme is initially synthesized as 75 kDa precursor-protein, SDS-PAGE); Drosophila melanogaster, Rattus norvegicus [Carbini 1993]
- monomer (1 * 68500, SDS-PAGE); Rattus norvegicus [Habert 1992]
- monomer (crystal structure analysis); Rattus norvegicus [Lian 2004, Govindasamy 2004]
- monomer (gel filtration, dimerization caused by oxidation can be reversed by addition of reducing agents); Homo sapiens [Kim 2005]

Enzyme: EC 2.3.1.6: choline O-acetyltransferase.

References:
[Chao 1980] Chao, L.P. Choline acetyltransferase: purification and characterization (1980), J. Neurosci. Res., 5, 85-115.
[Haubrich 1976] Haubrich, D.R. Choline acetyltransferase and its inhibitors (1976), Biol. of Cholinergic Funct. (Goldberg, A. M. , Hanin, I. , eds. ), 1976, 239-266.
[Raeber 1989] Raeber, A.J.; Riggio, G.; Waser, P.G. Purification and isolation of choline acetyltransferase from the electric organ of Torpedo marmorata by affinity chromatography (1989), Eur. J. Biochem., 186, 487-492.
[Cozzari 1983] Cozzari, C.; Hartman, B.K. Choline acetyltransferase. Purification procedure and factors affecting chromatographic properties and enzyme stability (1983), J. Biol. Chem., 258, 10013-10019.
[Slemmon 1982] Slemmon, J.R.; Salvaterra, P.M.; Crawford, G.D.; Roberts, E. Purification of choline acetyltransferase from Drosophila melanogaster (1982), J. Biol. Chem., 257, 3847-3852.
[Habert 1992] Habert, E.; Birman, S.; Mallet, J. High-level synthesis and fate of acetylcholine in baculovirus-infected cells: characterization and purification of recombinant rat choline acetyltransferase (1992), J. Neurochem., 58, 1447-1453.
[Errampalli 1991] Errampalli, D.D.; Knowles, C.O. Properties of choline acetyltransferase from the bulb mite Rhizoglyphus echinopus (1991), Exp. Appl. Acarol., 12, 119-128.
[Lutz 1988] Lutz, E.M.; Lloyd, S.J.; Tyrer, N.M. Purification of choline acetyltransferase from the locust Schistocerca gregaria and production of serum antibodies to this enzyme (1988), J. Neurochem., 50, 82-89.
[Peng 1986] Peng, J.H.; McGeer, P.L.; McGeer, E.G. Membrane-bound choline acetyltransferase from human brain: purification and properties (1986), Neurochem. Res., 11, 959-971.
[Slemmon 1984] Slemmon, J.R.; Salvaterra, P.M.; Roberts, E. Molecular characterization of choline acetyltransferase from Drosophila melanogaster (1984), Neurochem. Int., 6, 519-525.
[Peng 1981] Peng, J.H.; Ma, K.; Sung, S.C. Purification of chicken brain choline acetyltransferase (1981), Neurochem. Int., 3, 377-383.
[Froissart 1981] Froissart, C.; Massarelli, R. Placental choline acetyltransferase purification and properties (1981), Adv. Behav. Biol., 25, 91-95.
[Su 1980] Su, Y.Y.T.; Wu, J.Y.; Lam, D.M.K. Purification and some properties of choline acetyltransferase from catfish brain (1980), J. Neurochem., 34, 438-445.
[Polsky 1976b] Polsky, R.; Shuster, L. Preparation and characterization of two isozymes of choline acetyltransferase from squid head ganglia. II. Self-association, molecular weight determinations, and studies with inactivating antisera (1976), Biochim. Biophys. Acta, 445, 43-66.
[Roskoski 1975] Roskoski, R.; Lim, C.T.; Roskoski, L.M. Human brain and placental choline acetyltransferase: purification and properties (1975), Biochemistry, 14, 5105-5110.
[Ryan 1979] Ryan, R.L.; McClure, W.O. Purification of choline acetyltransferase from rat and cow brain (1979), Biochemistry, 18, 5357-5365.
[Hersh L.B.; Peet 1977] Hersh L.B.; Peet, M. Re-evaluation of the kinetic mechanism of the choline acetyltransferase reaction (1977), J. Biol. Chem., 252, 4796-4802.
[Hersh 1978] Hersh, L.B.; Peet, M. Effect of salts on the physical and kinetic properties of human placental choline acetyltransferase (1978), J. Neurochem., 30, 1087-1093.
[Malthe-Sorensson 1978] Malthe-Sorensson, D.; Lea, T.; Fonnum, F.; Eskeland, T. Molecular characterization of choline acetyltransferase from bovine brain caudate nucleus and some immunological properties of the highly purified enzyme (1978), J. Neurochem., 30, 35-46.
[Schuberth 1966] Schuberth, J. Choline acetyltransferase. Purification and effect of salts on the mechanism of the enzyme-catalyzed reaction (1966), Biochim. Biophys. Acta, 122, 470-481.
[Potempska 1984] Potempska, A.; Loo, Y.H.; Wisniewski, M.M. On the possible mechanism of phenylacetate neurotoxicity: inhibition of choline acetyltransferase by phenylacetyl-CoA (1984), J. Neurochem., 42, 1499-1501.
[Carbini 1993] Carbini, L.A.; Hersh, L.B. Functional analysis of conserved histidines in choline acetyltransferase by site-directed mutagenesis (1993), J. Neurochem., 61, 247-253.
[Faivre-Bauman 1994] Faivre-Bauman, A.; Loudes, C.; Neveu, I.; Naveilhan, P.; Vantini, G.; Epelbaum, J.; Onteniente, B. Decreased choline acetyltransferase activity in nerve growth factor-transgenic mice during brain development (1994), Neuroscience, 62, 333-336.
[Tavares 1998] Tavares, N.N.; Hasson-Voloch, A. Choline acetyltransferase from the electric organ of Electrophorus electricus (L.)-physicochemical characterization and immunochemical identification (1998), Z. Naturforsch. C, 53, 407-415.
[Cronin 1998] Cronin, C.N. Redesign of choline acetyltransferase specificity by protein engineering (1998), J. Biol. Chem., 273, 24465-24469.
[Dobransky 2001] Dobransky, T.; Davis, W.L.; Rylett, R.J. Functional characterization of phosphorylation of 69-kDa human choline acetyltransferase at serine 440 by protein kinase C (2001), J. Biol. Chem., 276, 22244-22250.
[Wu 1995] Wu, D.; Hersh, L.B. Identification of an active site arginine in rat choline acetyltransferase by alanine scanning mutagenesis (1995), J. Biol. Chem., 270, 29111-29116.
[Lian 2004] Lian, W.; Gu, Y.; Pedersen, B.; Kukar, T.; Govindasamy, L.; Agbandje-McKenna, M.; Jin, S.; McKenna, R.; Wu, D. Crystallization and preliminary X-ray crystallographic studies on recombinant rat choline acetyltransferase (2004), Acta Crystallogr. Sect. D, 60, 374-375.
[Sigle 2003] Sigle, J.P.; Zander, J.; Ehret, A.; Honegger, J.; Jackisch, R.; Feuerstein, T.J. High potassium-induced activation of choline-acetyltransferase in human neocortex: implications and species differences (2003), Brain Res. Bull., 60, 255-262.
[Chiocchetti 2003] Chiocchetti, R.; Poole, D.P.; Kimura, H.; Aimi, Y.; Robbins, H.L.; Castelucci, P.; Furness, J.B. Evidence that two forms of choline acetyltransferase are differentially expressed in subclasses of enteric neurons (2003), Cell Tissue Res., 311, 11-22.
[Cai 2004] Cai, Y.; Cronin, C.N.; Engel, A.G.; Ohno, K.; Hersh, L.B.; Rodgers, D.W. Choline acetyltransferase structure reveals distribution of mutations that cause motor disorders (2004), EMBO J., 23, 2047-2058.
[Govindasamy 2004] Govindasamy, L.; Pedersen, B.; Lian, W.; Kukar, T.; Gu, Y.; Jin, S.; Agbandje-McKenna, M.; Wu, D.; McKenna, R. Structural insights and functional implications of choline acetyltransferase (2004), J. Struct. Biol., 148, 226-235.
[Matsuo 2005] Matsuo, A.; Bellier, J.P.; Hisano, T.; Aimi, Y.; Yasuhara, O.; Tooyama, I.; Saito, N.; Kimura, H. Rat choline acetyltransferase of the peripheral type differs from that of the common type in intracellular translocation (2005), Neurochem. Int., 46, 423-433.
[Gabrielle 2003] Gabrielle, P.; Jeana, M.; Lorenza, E.C. Cytosolic choline acetyltransferase binds specifically to cholinergic plasma membrane of rat brain synaptosomes to generate membrane-bound enzyme (2003), Neurochem. Res., 28, 543-549.
[Kim 2005] Kim, A.R.; Doherty-Kirby, A.; Lajoie, G.; Rylett, R.J.; Shilton, B.H. Two methods for large-scale purification of recombinant human choline acetyltransferase (2005), Protein Expr. Purif., 40, 107-117.
[Dhanushkodi 2007] Dhanushkodi, A.; Bindu, B.; Raju, T.R.; Kutty, B.M. Exposure to enriched environment improves spatial learning performances and enhances cell density but not choline acetyltransferase activity in the hippocampus of ventral subicular-lesioned rats (2007), Behav. Neurosci., 121, 491-500.
[Kim 2007] Kim, M.J.; Choi, S.J.; Kim, H.K.; Kim, C.J.; Hong, B.; Kim, Y.J.; Shin, D.H. Activation effects of Allium tuberosum Rottl. on choline acetyltransferase (2007), Biosci. Biotechnol. Biochem., 71, 226-230.
[Yasuhara 2007] Yasuhara, O.; Aimi, Y.; Shibano, A.; Kimura, H. Primary sensory neurons containing choline acetyltransferase of the peripheral type in the rat trigeminal ganglion and their relation to neuropeptides-, calbindin- and nitric oxide synthase-containing cells (2007), Brain Res., 1141, 92-98.
[Morona 2007] Morona, R.; Moreno, N.; Lopez, J.M.; Gonzalez, A. Comparative analysis of calbindin D-28K and calretinin in the retina of anuran and urodele amphibians: Colocalization with choline acetyltransferase and tyrosine hydroxylase (2007), Brain Res., 1182, 34-49.
[Lee 2007] Lee, E.J.; Merwine, D.K.; Padilla, M.; Grzywacz, N.M. Choline acetyltransferase-immunoreactive neurons in the retina of normal and dark-reared turtle (2007), J. Comp. Neurol., 503, 768-778.
[Yasuhara 2008] Yasuhara, O.; Aimi, Y.; Matsuo, A.; Kimura, H. Distribution of a splice variant of choline acetyltransferase in the trigeminal ganglion and brainstem of the rat: comparison with calcitonin gene-related peptide and substance P (2008), J. Comp. Neurol., 509, 436-448.
[D'Este 2008] D'Este, L.; Kimura, S.; Casini, A.; Matsuo, A.; Bellier, J.P.; Kimura, H.; Renda, T.G. First visualization of cholinergic cells and fibers by immunohistochemistry for choline acetyltransferase of the common type in the optic lobe and peduncle complex of Octopus vulgaris (2008), J. Comp. Neurol., 509, 566-579.
[Bellier 2007] Bellier, J.P.; Kimura, H. Acetylcholine synthesis by choline acetyltransferase of a peripheral type as demonstrated in adult rat dorsal root ganglion (2007), J. Neurochem., 101, 1607-1618.
[Bohacek 2008] Bohacek, J.; Bearl, A.M.; Daniel, J.M. Long-term ovarian hormone deprivation alters the ability of subsequent oestradiol replacement to regulate choline acetyltransferase protein levels in the hippocampus and prefrontal cortex of middle-aged rats (2008), J. Neuroendocrinol., 20, 1023-1027.
[Santamaria 2009] Santamaria, J.; Khalfallah, O.; Sauty, C.; Brunet, I.; Sibieude, M.; Mallet, J.; Berrard, S.; Lecomte, M.J. Silencing of choline acetyltransferase expression by lentivirus-mediated RNA interference in cultured cells and in the adult rodent brain (2009), J. Neurosci. Res., 87, 532-544.
[Contestabile 2008] Contestabile, A.; Ciani, E.; Contestabile, A. The place of choline acetyltransferase activity measurement in the "cholinergic hypothesis" of neurodegenerative diseases (2008), Neurochem. Res., 33, 318-327.
[Counts 2008] Counts, S.E.; He, B.; Che, S.; Ginsberg, S.D.; Mufson, E.J. Galanin hyperinnervation upregulates choline acetyltransferase expression in cholinergic basal forebrain neurons in Alzheimers disease (2008), Neurodegener. Dis., 5, 228-231.
[Murphy 2007] Murphy, E.M.; Defontgalland, D.; Costa, M.; Brookes, S.J.; Wattchow, D.A. Quantification of subclasses of human colonic myenteric neurons by immunoreactivity to Hu, choline acetyltransferase and nitric oxide synthase (2007), Neurogastroenterol. Motil., 19, 126-134.
[Lopez 2007] Lopez, J.M.; Morona, R.; Moreno, N.; Dominguez, L.; Gonzalez, A. Origins of spinal cholinergic pathways in amphibians demonstrated by retrograde transport and choline acetyltransferase immunohistochemistry (2007), Neurosci. Lett., 425, 73-77.
[Wang 2009] Wang, H.; Wang, R.; Zhao, Z.; Ji, Z.; Xu, S.; Holscher, C.; Sheng, S. Coexistences of insulin signaling-related proteins and choline acetyltransferase in neurons (2009), Brain Res., 1249, 237-243.
[Ray 2009] Ray, B.; Simon, J.R.; Lahiri, D.K. Determination of high-affinity choline uptake (HACU) and choline acetyltransferase (ChAT) activity in the same population of cultured cells (2009), Brain Res., 1297, 160-168.
[de Sales Santos 2010] de Sales Santos, I.M.; Feitosa, C.M.; de Freitas, R.M. Pilocarpine-induced seizures produce alterations on choline acetyltransferase and acetylcholinesterase activities and deficit memory in rats (2010), Cell. Mol. Neurobiol., 30, 569-575.
[Tateno 2009] Tateno, M.; Kato, S.; Sakurai, T.; Nukina, N.; Takahashi, R.; Araki, T. Mutant SOD1 impairs axonal transport of choline acetyltransferase and acetylcholine release by sequestering KAP3 (2009), Hum. Mol. Genet., 18, 942-955.
[Saito 2009] Saito, A.; Sato, T.; Okano, H.; Toyoda, K.; Bamba, H.; Kimura, S.; Bellier, J.P.; Matsuo, A.; Kimura, H.; Hisa, Y.; Tooyama, I. Axotomy alters alternative splicing of choline acetyltransferase in the rat dorsal motor nucleus of the vagus nerve (2009), J. Comp. Neurol., 513, 237-248.
[Fujii 2009] Fujii, T.; Masai, M.; Misawa, H.; Okuda, T.; Takada-Takatori, Y.; Moriwaki, Y.; Haga, T.; Kawashima, K. Acetylcholine synthesis and release in NIH3T3 cells coexpressing the high-affinity choline transporter and choline acetyltransferase (2009), J. Neurosci. Res., 87, 3024-3032.
[Burgess 2009] Burgess, A.; Saini, S.; Weng, Y.Q.; Aubert, I. Stimulation of choline acetyltransferase by C3d, a neural cell adhesion molecule ligand (2009), J. Neurosci. Res., 87, 609-616.
[Profita 2009] Profita, M.; Bonanno, A.; Siena, L.; Bruno, A.; Ferraro, M.; Montalbano, A.M.; Albano, G.D.; Riccobono, L.; Casarosa, P.; Pieper, M.P.; Gjomarkaj, M. Smoke, choline acetyltransferase, muscarinic receptors, and fibroblast proliferation in chronic obstructive pulmonary disease (2009), J. Pharmacol. Exp. Ther., 329, 753-763.
[Oh 2009] Oh, J.H.; Choi, B.J.; Chang, M.S.; Park, S.K. Nelumbo nucifera semen extract improves memory in rats with scopolamine-induced amnesia through the induction of choline acetyltransferase expression (2009), Neurosci. Lett., 461, 41-44.
[Sales 2010] Sales, I.M.; Freitas, R.L.; Saldanha, G.B.; Souza, G.F.; Freitas, R.M. Choline acetyltransferase and acetylcholinesterase activities are reduced in rat striatum and frontal cortex after pilocarpine-induced seizures (2010), Neurosci. Lett., 469, 81-83.
[Kitanishi 2013] Kitanishi, T.; Aimi, Y.; Kitano, H.; Suzuki, M.; Kimura, H.; Saito, A.; Shimizu, T.; Tooyama, I. Distinct localization of peripheral and central types of choline acetyltransferase in the rat cochlea (2013), Acta Histochem. Cytochem., 46, 145-152.
[Sakaue 2014] Sakaue, Y.; Bellier, J.P.; Kimura, S.; DEste, L.; Takeuchi, Y.; Kimura, H. Immunohistochemical localization of two types of choline acetyltransferase in neurons and sensory cells of the octopus arm (2014), Brain Struct. Funct., 219, 323-341.
[Hanada 2013] Hanada, K.; Kishimoto, S.; Bellier, J.; Kimura, H. Peripheral choline acetyltransferase in rat skin demonstrated by immunohistochemistry (2013), Cell Tissue Res., 351, 497-510.
[Vijayaraghavan 2013] Vijayaraghavan, S.; Karami, A.; Aeinehband, S.; Behbahani, H.; Grandien, A.; Nilsson, B.; Ekdahl, K.N.; Lindblom, R.P.; Piehl, F.; Darreh-Shori, T. Regulated extracellular choline acetyltransferase activity - the plausible missing link of the distant action of acetylcholine in the cholinergic anti-inflammatory pathway (2013), PLoS ONE, 8, e65936.
[Casini 2018] Casini, A.; Vaccaro, R.; Toni, M.; Cioni, C. Distribution of choline acetyltransferase (ChAT) immunoreactivity in the brain of the teleost Cyprinus carpio (2018), Eur. J. Histochem., 62, 2932 .
[Morey 2017] Morey, T.; Winick-Ng, W.; Seah, C.; Jane Rylett, R. Chaperone-mediated regulation of choline acetyltransferase protein stability and activity by HSC/HSP70, HSP90, and p97/VCP (2017), Front. Mol. Neurosci., 10, 415 .
[Joshi 2018] Joshi, S.; Virdi, S.; Etard, C.; Geisler, R.; Straehle, U. Mutation of a serine near the catalytic site of the choline acetyltransferase a gene almost completely abolishes motility of the zebrafish embryo (2018), PLoS ONE, 13, e0207747 .
[Winick-Ng 2016] Winick-Ng, W.; Caetano, F.A.; Winick-Ng, J.; Morey, T.M.; Heit, B.; Rylett, R.J. 82-kDa choline acetyltransferase and SATB1 localize to beta-amyloid induced matrix attachment regions (2016), Sci. Rep., 6, 23914 .
[Dey 2018] Dey, S.; Ray, K. Cholinergic activity is essential for maintaining the anterograde transport of choline acetyltransferase in Drosophila (2018), Sci. Rep., 8, 8028 .
[Cox 2019] Cox, M.; Duncan, G.; Lin, G.; Steinberg, B.; Yu, L.; Brenner, D.; Buckler, L.; Elia, A.; Wakeham, A.; Nieman, B.; Dominguez-Brauer, C.; Elford, A.; Gill, K.; Kubli, S.; Haight, J.; Berger, T.; Ohashi, P.; Tracey, K.; Olofsson, P.; Mak, T. Choline acetyltransferase expressing T cells are required to control chronic viral infection (2019), Science, 363, 639-644 .